RNF41: innate immunity interactions
Curated in InnateDB. Organism: Homo sapiens.

APP physically associates with RNF41 (physical association). protein array, PMID 21832049